Organism: Mus musculus
Source: CORUM 5.0

Subunits:
1. Cd44
2. Cd74

Complex: Cd74-Cd44 receptor complex